MNXR201201: L-aspartate N-monooxygenase (nitrosuccinate-forming)

Reaction: N,N-dihydroxy-L-aspartate (MNXM1373031) = (2S)-2-nitrosobutanedioate (MNXM1373032) + H2O (WATER)
Mass and charge balanced.
Compounds:
- N,N-dihydroxy-L-aspartate (MNXM1373031; chebi:180680), C4H5NO6, charge -2, SMILES O=C([O-])C[C@@H](C(=O)[O-])N(O)O
- (2S)-2-nitrosobutanedioate (MNXM1373032; chebi:180681), C4H3NO5, charge -2, SMILES O=N[C@@H](CC(=O)[O-])C(=O)[O-]
- H2O (WATER; mnx:WATER), H2O, charge 0, SMILES [H]O[H]
EC numbers: 1.14.13.248 (L-aspartate N-monooxygenase (nitrosuccinate-forming))

The same reaction in each source database:
- KEGG R12910: N,N-Dihydroxy-L-aspartate <=> (2S)-2-Nitrosobutanedioate + H2O
- MetaCyc RXN-22531: N,N-dihydroxy-L-aspartate => (2S)-2-nitrosobutanedioate + H2O
- Rhea 69032: N,N-dihydroxy-L-aspartate = (2S)-2-nitrosobutanedioate + H2O
